Pathway figure: Schematic of the extrinsic pathway of coagulation represented in a mathematical model
Paper: HIV Replication Alters the Composition of Extrinsic Pathway Coagulation Factors and Increases Thrombin Generation. Jason V. Baker, et al. J Am Heart Assoc. 2013 Aug;2(4):e000264. PMC3828789, F2

Caption: Schematic of the extrinsic pathway of coagulation represented in a mathematical model. The 2 pathways to initiate coagulation are shown: the primary extrinsic pathway (on the right), and the contact, intrinsic pathway (on the left). These multicomponent processes are illustrated as enzymes (open circles), inhibitors (hatched circles), zymogens (open boxes), or complexes (open ovals). The contact pathway has no known bleeding etiology associated with it and thus is considered accessory to hemostasis. The shaded area represents what kinetic reactions are included in our mathematical model. On injury to the vessel wall, tissue factor, the cofactor for the extrinsic tenase complex, is exposed to circulating factor VIIa and forms the extrinsic tenase complex. Factor IX and factor X are converted to their serine proteases, factor IXa (FIXa) and factor Xa (FXa), which then form the intrinsic tenase and the prothrombinase complexes, respectively—the combined actions of which lead to an explosive burst of the enzyme thrombin (IIa). In addition to its multiple procoagulant roles, thrombin also acts in an anticoagulant capacity when combined with the cofactor thrombomodulin in the protein Case complex. The protein Case reaction generates activated protein C (APC), which inactivates the cofactors factors Va and VIIIa, which then no longer support the respective procoagulant activities of the prothrombinase and intrinsic tenase complexes. The procoagulant response is also downregulated by the stoichiometric inhibitors tissue factor pathway inhibitor (TFPI) and antithrombin (AT). AT directly inhibits thrombin, FIXa, and factor Xa. FPA indicates fibrinopeptide A; FPB, fibrinopeptide B; mz‐IIa, meizothrombin.
